Pathway figure: Quantitative Proteomic Analysis Reveals Impaired Axonal Guidance Signaling in Human Postmortem Brain Tissues of Chronic Traumatic Encephalopathy
Paper: Quantitative Proteomic Analysis Reveals Impaired Axonal Guidance Signaling in Human Postmortem Brain Tissues of Chronic Traumatic Encephalopathy. Baibin Bi, et al. Exp Neurobiol. 2019 Jun;28(3):362-375. PMC6614068, F6
Automatic matches of the figure's words to Homo sapiens gene names (unchecked): CFL1, TUBB3, MAG

Caption: . A scheme illustrating that deregulation of neuronal and oligodendrocyte (OGD) proteins are associated with the neurodegenerative pathology of chronic traumatic encephalopathy (CTE). Repetitive closed head injury, so called non-penetrating traumatic brain injury (TBI) or blunt TBI in human, alters axonal guidance signaling-related proteome signatures in both neurons (such as CFL1 and 2, and TUBB3) and oligodendrocytes (such as MAG and TUBB4). Consequently, the dysfunction of axonal guidance signaling pathway leads to impaired myelination and neurodegeneration that are associated with the white matter pathology in CTE patients.
